iECDH1ME8569_1439: Transport
Organism: Escherichia coli DH1
18 reactions and 17 genes.
The model file names no subsystems; reactions are grouped by the subsystem or pathway that their identifiers have in BiGG, VMH, KEGG or MetaCyc, so a group may be only a fragment of its pathway.

reaction | equation | compartment | EC | gene rule | PMID
DSBAO1: DsbA protein reoxidation reaction (aerobic) | Periplasmic protein disulfide isomerase I (reduced) [periplasm] + Ubiquinone-8 [cytosol] → Periplasmic protein disulfide isomerase I (oxidized) [periplasm] + Ubiquinol-8 [cytosol] | several | - | dsbA [ECDH1ME8569_3732] and dsbB [ECDH1ME8569_1124] | -
DSBAO2: DsbA protein reoxidation reaction (anaerobic) | Periplasmic protein disulfide isomerase I (reduced) [periplasm] + Menaquinone 8 [cytosol] → Periplasmic protein disulfide isomerase I (oxidized) [periplasm] + Menaquinol 8 [cytosol] | several | - | dsbA [ECDH1ME8569_3732] and dsbB [ECDH1ME8569_1124] | -
TTDCAt2pp: Tetradecanoate transport via proton symport | H+ [periplasm] + Tetradecanoate (n-C14:0) [periplasm] → H+ [cytosol] + Tetradecanoate (n-C14:0) [cytosol] | several | - | EcDH1_1310 | -
DDCAt2pp: Dodecanoate transport via proton symport | Dodecanoate (n-C12:0) [periplasm] + H+ [periplasm] → Dodecanoate (n-C12:0) [cytosol] + H+ [cytosol] | several | - | EcDH1_1310 | -
INOSTtpp: Myo-inositol transport | H+ [periplasm] + Myo-Inositol [periplasm] → H+ [cytosol] + Myo-Inositol [cytosol] | several | - | - | -
INSTt2: Inositol transport in via proton symport | H+ [extracellular space] + Myo-Inositol [extracellular space] ⇌ H+ [cytosol] + Myo-Inositol [cytosol] | several | - | - | -
OCDCEAt2pp: Octadecenoate transport via proton symport | H+ [periplasm] + Octadecenoate (n-C18:1) [periplasm] → H+ [cytosol] + Octadecenoate (n-C18:1) [cytosol] | several | - | EcDH1_1311 | -
GLYBt2pp_copy2: Glycine betaine transport via proton symport (periplasm) | Glycine betaine [periplasm] + H+ [periplasm] ⇌ Glycine betaine [cytosol] + H+ [cytosol] | several | - | EcDH1_3881 | -
HDCAt2pp: Hexadecanoate transport via proton symport | H+ [periplasm] + Hexadecanoate (n-C16:0) [periplasm] → H+ [cytosol] + Hexadecanoate (n-C16:0) [cytosol] | several | - | EcDH1_1313 | -
TCBt2ex: Tricarballylate transport into periplasm | Tricarballylate [extracellular space] → Tricarballylate [periplasm] | several | - | - | -
DXYLUDtex: 1-deoxy-d-xyluose transport | 1-deoxy-D-xylulose [extracellular space] ⇌ 1-deoxy-D-xylulose [periplasm] | several | - | EcDH1_3366 or EcDH1_2269 or EcDH1_1443 | -
CHITOBpts: Chitobiose transport via PTS | Chitobiose [periplasm] + Phosphoenolpyruvate [cytosol] → Chitobiose-6-phosphate [cytosol] + Pyruvate [cytosol] | several | - | EcDH1_1906 and EcDH1_1904 and EcDH1_1905 and EcDH1_1246 and EcDH1_1245 | - Closed in the default model.
LEUt4rpp: L-leucine transport in via sodium symport | L-Leucine [periplasm] + Sodium [periplasm] ⇌ L-Leucine [cytosol] + Sodium [cytosol] | several | - | EcDH1_3208 | -
RNAMtpp: Nicotinamide riboside transport | N Ribosylnicotinamide [periplasm] → N Ribosylnicotinamide [cytosol] | several | - | EcDH1_2891 | -
OCDCAt2pp: Octadecanoate transport via proton symport | H+ [periplasm] + Octadecanoate (n-C18:0) [periplasm] → H+ [cytosol] + Octadecanoate (n-C18:0) [cytosol] | several | - | EcDH1_1311 | -
GULNLtex: L-gulonate transport | L-gulonate [extracellular space] ⇌ L-gulonate [periplasm] | several | - | EcDH1_3366 or EcDH1_2269 or EcDH1_1443 | -
4HTHRtex: 4-hydroxy-L-threonine transport | 4-Hydroxy-L-threonine [extracellular space] ⇌ 4-Hydroxy-L-threonine [periplasm] | several | - | EcDH1_3366 or EcDH1_2269 or EcDH1_1443 | -
AGMPTRCtpp: Agmatine/putrescine antiporter (periplasm) | Agmatine [periplasm] + Putrescine [cytosol] ⇌ Agmatine [cytosol] + Putrescine [periplasm] | several | - | EcDH1_3053 | -